Clnc2-Hspa8 complex
Organism: Rattus norvegicus
Source: CORUM 5.0

Subunits:
- Clcn2
- Hspa8